Organism: Metarhizium acridum CQMa 102
Core enzymes: TC (Class1)

Genes, in cluster order
- MacBTPSL (MAC_05714; EFY88241.1; 349 aa, -): terpene synthase MacBTPSL

References: PMID 31239482, doi:10.1038/s41598-019-45532-1

The cluster makes sesquiterpenes (FunBGCs FBGC00439).